CRTAM (Homo sapiens): relations recorded in Comparative Toxicogenomics Database
Pathway Commons computed the links between genes from records about chemicals. Many just mean that two genes share a chemical or a treatment in the cited papers.

CRTAM is affected by 17beta-estradiol [PMID 20660070]; 2-palmitoylglycerol [PMID 37199045]; Aflatoxin B2 alpha [PMID 30157460]; Arsenic [PMID 25304211]; CGP 52608 [PMID 28238834]; Zinc deficiency [PMID 16979875]; aristolochic acid A [PMID 33212167]; benzo[a]pyrene [PMID 27901495]; benzo[e]pyrene [PMID 30157460]; methapyrilene [PMID 30157460]; methcathinone [PMID 22303338]; naphthoquinone [PMID 23811387]; nickel atom [PMID 25583101]; phorbol 13-acetate 12-myristate [PMID 16979875]; progesterone [PMID 20660070]; sodium dodecyl sulfate [PMID 31734321].
CRTAM is in a complex with RORA.